# cis-Muurola-3,5-diene
KEGG compound C19753

Properties
- Formula: C15H24
- Exact mass: 204.1878
- Mol weight: 204.35

Reactions
- trans,trans-Farnesyl diphosphate <=> cis-Muurola-3,5-diene + Diphosphate (R09626, EC 4.2.3.67)

Pathways
- Sesquiterpenoid and triterpenoid biosynthesis (map00909)

Classification
- Phytochemical compounds > Terpenoids > Sesquiterpenoids (C15) > Cadinanes

Cross-references
- PubChem: 135626220
